# Deleted entry
EC 1.4.1.22
